2 acetaldehyde = acetoin
Rhea reaction RHEA:54364

Left side:
- 2 x acetaldehyde: CHEBI:15343; formula C2H4O, charge 0; SMILES CC=O
Right side:
- acetoin: CHEBI:15688; formula C4H8O2, charge 0; SMILES CC(=O)C(C)O
Reaction SMILES (left to right): [H]C(C)=O.[H]C(C)=O>>CC(=O)C(C)O
Status: approved, chemically balanced.
Cross-references: MetaCyc RXN3O-470

Enzymes curated in Swiss-Prot (3 proteins, 1 organisms):
- Saccharomyces cerevisiae (strain ATCC 204508 / S288c) (Baker's yeast): PDC1, Pyruvate decarboxylase isozyme 1 (P06169; experimental; PMID:11141278, PMID:6383467); PDC5, Pyruvate decarboxylase isozyme 2 (P16467; experimental; PMID:11141278, PMID:6383467); PDC6, Pyruvate decarboxylase isozyme 3 (P26263; experimental; PMID:11141278, PMID:6383467)

Literature: PMID:6383467
